SuxR - Xanthomonadales
Xanthomonadales, RegPrecise 3

Biological process: Sucrose utilization
Effector: Sucrose
Regulator family: LacI
Regulator type: Transcription factor
Regulation mode: repressor
Genomes: Xanthomonas campestris pv. campestris str. ATCC 33913 (3 genes); Xanthomonas axonopodis pv. citri str. 306 (3 genes)
Most common sites: CGTTACAATCGATTGCAAAG, CTTTGCAATCGATTGTAACG, CGTTACAATCGATTGCAACG, CGTTGCAATCGATTGTAACG

Regulated gene orthologs, most conserved first:
- sut1 (Sucrose transport protein SUT1): 2 of 2 genomes (XCC3357, XAC3488)
- omp_suc (Predicted sucrose-specific outer membrane transporter, TonB-dependent): 2 of 2 genomes (XCC3358, XAC3489)
- ams (Amylosucrase): 2 of 2 genomes (XCC3359, XAC3490)
